MNXR159873: Very long O-antigen consisting of 100 repeat units group O:21 to lipopolysaccharide ligase

Reaction: Extracellular lipopolysaccharide group O:21 with a very long O antigen polysaccharide (MNXM1092098) + undecaprenyl diphosphate (MNXM1364680) = Periplasmic O antigen group O:21 polysaccharide with a very long chain length (100 repeat units) (MNXM1092306) + Core oligosaccharide lipid A (MNXM47647)
Not balanced or not checked.
Compounds:
- Extracellular lipopolysaccharide group O:21 with a very long O antigen polysaccharide (MNXM1092098; biggM:LPS21_VL)
- undecaprenyl diphosphate (MNXM1364680; chebi:53042), C55H92O7P2, charge 0, SMILES CC(C)=CCCC(C)=CCCC(C)=CCCC(C)=CCCC(C)=CCCC(C)=CCCC(C)=CCCC(C)=CCCC(C)=CCCC(C)=CCCC(C)=CCOP(=O)(O)OP(=O)(O)O
- Periplasmic O antigen group O:21 polysaccharide with a very long chain length (100 repeat units) (MNXM1092306; biggM:OA21_VL)
- Core oligosaccharide lipid A (MNXM47647; biggM:colipa), C176H307N2O100P4, charge -7, SMILES CCCCCCCCCCCCCC(=O)OC(CCCCCCCCCCC)CC(=O)OC1C(NC(=O)CC(CCCCCCCCCCC)OC(=O)CCCCCCCCCCC)C(OCC2OC(OP(=O)([O-])O)C(NC(=O)CC(O)CCCCCCCCCCC)C(OC(=O)CC(O)CCCCCCCCCCC)C2O)OC(COC2(C(=O)[O-])CC(OC3(C(=O)[O-])CC(OC4(C(=O)[O-])CC(O)C(O)C(C(O)CO)O4)C(OC4OC(C)C(O)C(O)C4O)C(C(O)CO)O3)C(OC3OC(C(O)CO)C(OP(=O)([O-])O)C(OC4OC(C(O)COC5OC(C(O)CO)C(O)C(O)C5O)C(OP(=O)([O-])O)C(OC5OC(COC6OC(CO)C(O)C(O)C6O)C(O)C(OC6OC(CO)C(O)C(O)C6OC6OC(COC7OC(C(O)CO)C(O)C(O)C7O)C(O)C(O)C6O)C5O)C4O)C3O)C(C(O)CO)O2)C1OP(=O)([O-])O

The same reaction in each source database:
- BiGG OA21LVL (Very long O-antigen consisting of 100 repeat units group O:21 to lipopolysaccharide ligase): H+ + Undecaprenyl diphosphate + Extracellular lipopolysaccharide group O:21 with a very long O antigen polysaccharide = Core oligosaccharide lipid A + Periplasmic O antigen group O:21 polysaccharide with a very long chain length (100 repeat units)
